p33ING1b-PCNA complex

Organism: Homo sapiens

Subunits:
Inhibitor of growth protein 1 (ING1, UniProt Q9UK53). Cooperates with p53/TP53 in the negative regulatory pathway of cell growth by modulating p53-dependent transcriptional activation. Implicated as a tumor suppressor gene.
PCNA-associated factor (KIAA0101, UniProt Q15004). PCNA-binding protein that acts as a regulator of DNA repair during DNA replication. Following DNA damage, the interaction with PCNA is disrupted, facilitating the interaction between monoubiquitinated PCNA and the translesion DNA synthesis DNA polymerase eta (POLH) at stalled replisomes, facilitating the bypass of replication-fork-blocking lesions. Also acts as a regulator of centrosome number.